StemRegenin 1 attenuates the RANKL-induced osteoclastogenesis via inhibiting AhR-c-src-NFKB/p-ERK MAPK-NFATc1 signaling pathway
PMC11039397

Possible Homo sapiens genes, matched automatically to the figure's text: AIP, AHR, ARNT, CTSK, NFATC1, ACP5, DCSTAMP, ATP6V0D2
